Pathway: GMP biosynthesis
Organism: Escherichia coli O157:H7

Class: Purine metabolism

Sub-pathway: GMP from XMP (L-Gln route)
Step 1 of 1: GMP synthase [glutamine-hydrolyzing], gene guaA (Z3771), UniProt P64295, EC 6.3.5.2
  XMP + L-glutamine + ATP + H2O = GMP + L-glutamate + AMP + diphosphate + 2 H(+) [RHEA:11680]
  Evidence for the pathway: by sequence model
